Pathway figure: Life, death, and autophagy in cancer: NFKB turns up everywhere
Paper: Life, death, and autophagy in cancer: NF-κB turns up everywhere. Daniela Verzella, et al. Cell Death Dis. 2020 Mar;11(3):210. PMC7105474, Fig. 2

Caption: Autophagy modulates NF-κΒ pathway by mediating the degradation of either IKKs or IκBα. If IKK is degraded, pro-tumoral NF-κB signaling is inhibited, while the autophagic degradation of IκBα causes NF-κB activation and tumor promotion. The autophagic targeting of core elements of NF-κB pathway involves specific cargo receptors, such as KEAP1, Ro52, Hsp90, SKP2, p62, and NRF2.
